GARIN4
Organism: Homo sapiens
Identifier: Q8IYT1
Protein name: Golgi-associated RAB2 interactor protein 4

Regulation collected from pathway and interaction resources:
- AR (Androgen receptor) regulates transcription of GARIN4 [HTRIdb; PMID 20610535]
- FOXP3 (Forkhead box protein P3) regulates transcription of GARIN4 [HTRIdb; PMID 20554955]

Intercellular roles and location: intracellular